phospholipase A2 (group group IVA) (EC 3.1.1.4): catalytic mechanism

Cytosolic phospholipases A2 (cPLA2) are hydrolytic enzymes which catalyse the cleavage of the ester bond at the sn-2 position of phospholipid membranes to generate arachidonic acid, which is the precursor in the metabolic pathway of several lipid messengers, for instance, it is metabolised to prostaglandins by the cyclooxygenase pathway and to leukotrienes by the 5-lipooxygenase pathway. In addition, platelet-activating factor (PAF) can also be generated from a subset of the lysophospholipid produced.
Reference protein: Cytosolic phospholipase A2, PLA2G4A (P47712) of Homo sapiens (Human)
Reaction: 1,2-diacyl-sn-glycero-3-phosphocholine (CHEBI:57643) + water (CHEBI:15377) => hydron (CHEBI:15378) + fatty acid anion (CHEBI:28868) + 1-O-acyl-sn-glycero-3-phosphocholine (CHEBI:58168)

Mechanism proposal 1 (rating 3 of 3): Asp549 acts as a general base, directly activating Ser228. Ser228 acts as a nucleophile to attack the ester bond to form an acyl-enzyme. The developing tetrahedral transition state is stabilised by backbone amide of Gly197 and 198. Arg200 stabilizes the phosphate group. Hydrolysis of the intermediate occurs through an analogous mechanism.
Step 1. Asp549 acts as a general base activating the Ser228 hydroxyl group for nucleophilic attack on the carbonyl carbon of the ester bond. The oxyanion intermediate formed is stabilized by the amide groups of Gly197 and Gly198. Arg200 stabilizes the phosphate group.
Step 2. The tetrahedral intermediate collapses and 1-acyl-sn-glycero-3-phosphocholine is eliminated.
Step 3. Asp549 activates water for nucleophilic attack and another oxyanion intermediate is formed.
Step 4. The tetrahedral intermediate collapses and Ser228 is eliminated.
Chemical components: bimolecular nucleophilic addition, intermediate terminated, overall product formed, native state of enzyme regenerated, unimolecular elimination by the conjugate base, overall reactant used, intermediate formation, proton transfer
References: Crystal Structure of Human Cytosolic Phospholipase A2 Reveals a Novel Topology and Catalytic Mechanism (PMID:10319815); Functional Identification of the Active-Site Nucleophile of the Human 85-kDa Cytosolic Phospholipase A2 (PMID:8619991); Identification of Essential Residues for the Catalytic Function of 85-kDa Cytosolic Phospholipase A2: PROBING THE ROLE OF HISTIDINE, ASPARTIC ACID, CYSTEINE, AND ARGININE (PMID:8702602); Selectivity of cytosolic phospholipase A2 type IV toward arachidonyl phospholipids. (PMID:25703463); Structure of Human GIVD Cytosolic Phospholipase A2 Reveals Insights into Substrate Recognition. (PMID:27220631)

Catalytic residues:
- Arg200 (Arg200 in PDB 1cjy chain A, CATH 3.40.1090.10): electrostatic stabiliser
- Gly197 (Gly197 in PDB 1cjy chain A, CATH 3.40.1090.10), main-N: electrostatic stabiliser
- Ser228 (Ser228 in PDB 1cjy chain A, CATH 3.40.1090.10): covalently attached, nucleofuge, nucleophile, proton acceptor, proton donor
- Gly198 (Gly198 in PDB 1cjy chain A, CATH 3.40.1090.10), main-N: electrostatic stabiliser
- Asp549 (Asp549 in PDB 1cjy chain A, CATH 3.40.1090.10): proton acceptor, proton donor
